Kinetic measurements of one enzymatic reaction
Sus scrofa domestica: With NAD(+) or NADP(+) as acceptor (EC 1.1.1). Source: L-fucose metabolism in mammals. Kinetic studies on pork liver 2-keto-3-deoxy-L-fuconate:NAD+ oxidoreductase (PMID 239939).
  forward direction; tissue liver; rate law Michaelis-Menten; pH 9, 37 °C; concentration(NAD+) 0.0025 M, concentration(2-Dehydro-3-deoxy-D-xylonate) 0 to 0.0013 M, Km(2-Dehydro-3-deoxy-D-xylonate) 0.00025 M
  forward direction; tissue liver; rate law Michaelis-Menten; pH 9, 37 °C; Km(NAD+) 0.00022 to 0.00025 M, concentration(NAD+) 0 to 0.009 M, concentration(2-Dehydro-3-deoxy-D-xylonate) 0.00022 M

Reaction: NAD+ + 2-Dehydro-3-deoxy-D-xylonate <-> NADH + H+ + (4S)-5-Hydroxy-2,4-dioxopentanoate (SABIO-RK)